Text mining of the figure suggests these Homo sapiens genes: HTD2, OXSM, ACSF3

Caption: In the mitochondria, ACSF3 links malonate to CoA, producing malonyl-CoA. MCAT then transfers the malonyl moiety from malonyl-CoA onto ACP, resulting in malonyl-ACP. KAS performs the initial condensation reaction of the mtFASII pathway, condensing malonyl ACP with acetyl-CoA, acetyl-ACP, or acyl-ACP derived from previous mtFASII cycles. The initial condensation reaction produces 3-ketoacyl-ACP. KAR then reduces 3-ketoacyl-ACP, producing 3-hydroxyacyl-ACP. HsHTD2 then dehydrates 3-hydroxyacyl-ACP to trans-2,3-enoyl-ACP. Finally, MECR reduces trans-2,3-enoyl-ACP to acyl-ACP. Octanoyl-ACP is shuttled into the lipoic acid synthesis pathway, but other uses of mtFASII products are unknown.
Paper: Altering the Mitochondrial Fatty Acid Synthesis (mtFASII) Pathway Modulates Cellular Metabolic States and Bioactive Lipid Profiles as Revealed by Metabolomic Profiling. Hayley B. Clay, et al. PLoS One. 2016;11(3):e0151171. PMC4786287, Fig 1
Pathway figure: Altering the Mitochondrial Fatty Acid Synthesis (mtFASII) Pathway Modulates Cellular Metabolic States and Bioactive Lipid Profiles as Revealed by Metabolomic Profiling
